Members of one enzyme class:

- aryl sulfotransferase. a phenol + 3'-phosphoadenylyl sulfate = an aryl sulfate + adenosine 3',5'-bisphosphate + H(+)
- alcohol sulfotransferase. an alcohol + 3'-phosphoadenylyl sulfate = an alkyl sulfate + adenosine 3',5'-bisphosphate + H(+)
- amine sulfotransferase. a primary amine + 3'-phosphoadenylyl sulfate = a sulfamate + adenosine 3',5'-bisphosphate + 2 H(+)
- estrone sulfotransferase. estrone + 3'-phosphoadenylyl sulfate = estrone 3-sulfate + adenosine 3',5'-bisphosphate + H(+)
- chondroitin 4-sulfotransferase. chondroitin beta-D-glucuronate + n 3'-phosphoadenylyl sulfate = chondroitin 4'-sulfate + n adenosine 3',5'-bisphosphate + n H(+)
- choline sulfotransferase. choline + 3'-phosphoadenylyl sulfate = choline sulfate + adenosine 3',5'-bisphosphate + H(+)
- UDP-N-acetylgalactosamine-4-sulfate sulfotransferase. UDP-N-acetyl-alpha-D-galactosamine 4-sulfate + 3'-phosphoadenylyl sulfate = UDP-N-acetyl-alpha-D-galactosamine 4,6-bissulfate + adenosine 3',5'-bisphosphate + H(+)
- [heparan sulfate]-glucosamine N-sulfotransferase. alpha-D-glucosaminyl-[heparan sulfate](n) + 3'-phosphoadenylyl sulfate = N-sulfo-alpha-D-glucosaminyl-[heparan sulfate](n) + adenosine 3',5'-bisphosphate + 2 H(+)
- tyrosine-ester sulfotransferase. L-tyrosine methyl ester + 3'-phosphoadenylyl sulfate = L-tyrosine methyl ester 4-sulfate + adenosine 3',5'-bisphosphate + H(+)
- Renilla-luciferin sulfotransferase. coelenterazine h + 3'-phosphoadenylyl sulfate = luciferyl sulfate + adenosine 3',5'-bisphosphate + H(+)
- galactosylceramide sulfotransferase. a beta-D-galactosyl-(1<->1')-N-acylsphing-4-enine + 3'-phosphoadenylyl sulfate = an N-acyl-1-beta-D-(3-O-sulfo)-galactosyl-sphing-4-enine + adenosine 3',5'-bisphosphate + H(+)
- Transferred entry: 2.8.2.8 ([heparan sulfate]-glucosamine N-sulfotransferase)
- psychosine sulfotransferase. beta-D-galactosyl-(1<->1)-sphing-4-enine + 3'-phosphoadenylyl sulfate = 6-O-sulfo-beta-D-galactosyl-(1<->1)-sphing-4-enine + adenosine 3',5'-bisphosphate + H(+)
- bile-salt sulfotransferase. (1) glycolithocholate + 3'-phosphoadenylyl sulfate = glycolithocholate 3-sulfate + adenosine 3',5'-bisphosphate + H(+). (2) taurolithocholate + 3'-phosphoadenylyl sulfate = taurolithocholate 3-sulfate + adenosine 3',5'-bisphosphate + H(+)
- steroid sulfotransferase. a phenolic steroid + 3'-phosphoadenylyl sulfate = a phenolic steroid 3-O-sulfate + adenosine 3',5'-bisphosphate + H(+)
- thiol sulfotransferase. a thiol + 3'-phosphoadenylyl sulfate = S-alkyl thiosulfate + adenosine 3',5'-bisphosphate + H(+)
- chondroitin 6-sulfotransferase. chondroitin beta-D-glucuronate + n 3'-phosphoadenylyl sulfate = chondroitin 6'-sulfate + n adenosine 3',5'-bisphosphate + n H(+)
- cortisol sulfotransferase. cortisol + 3'-phosphoadenylyl sulfate = cortisol 21-sulfate + adenosine 3',5'-bisphosphate + H(+)
- triglucosylalkylacylglycerol sulfotransferase. an alpha-D-glucosyl-(1->6)-alpha-D-glucosyl-(1->6)-alpha-D-glucosyl-(1->3)-1-alkyl-2-acylglycerol + 3'-phosphoadenylyl sulfate = a 6-sulfo-alpha-D-glucosyl-(1->6)-alpha-D-glucosyl-(1->6)-alpha-D-glucosyl-(1->3)-1-alkyl-2-acylglycerol + adenosine 3',5'-bisphosphate + H(+)
- protein-tyrosine sulfotransferase. L-tyrosyl-[protein] + 3'-phosphoadenylyl sulfate = O-sulfo-L-tyrosine-[protein] + adenosine 3',5'-bisphosphate + H(+)
- keratan sulfotransferase. 3'-phosphoadenylyl sulfate + keratan = adenosine 3',5'-bisphosphate + keratan 6'-sulfate
- aryl-sulfate sulfotransferase. an aryl sulfate + a phenol = an aryl sulfate + a phenol
- [heparan sulfate]-glucosamine 3-sulfotransferase 1. alpha-D-glucosaminyl-[heparan sulfate](n) + 3'-phosphoadenylyl sulfate = 3-sulfo-alpha-D-glucosaminyl-[heparan sulfate](n) + adenosine 3',5'-bisphosphate + H(+)
- aromatic desulfoglucosinolate sulfotransferase. (1) (Z)-desulfoglucotropeolin + 3'-phosphoadenylyl sulfate = (Z)-glucotropeolin + adenosine 3',5'-bisphosphate + H(+). (2) (Z)-indolylmethyl desulfoglucosinolate + 3'-phosphoadenylyl sulfate = (Z)-glucobrassicin + adenosine 3',5'-bisphosphate + H(+)
- flavonol 3-sulfotransferase. quercetin + 3'-phosphoadenylyl sulfate = quercetin 3-sulfate + adenosine 3',5'-bisphosphate + H(+)
- quercetin-3-sulfate 3'-sulfotransferase. quercetin 3-sulfate + 3'-phosphoadenylyl sulfate = quercetin 3,3'-bissulfate + adenosine 3',5'-bisphosphate + H(+)
- quercetin-3-sulfate 4'-sulfotransferase. quercetin 3-sulfate + 3'-phosphoadenylyl sulfate = quercetin 3,4'-bissulfate + adenosine 3',5'-bisphosphate + H(+)
- quercetin-3,3'-bissulfate 7-sulfotransferase. quercetin 3,3'-bissulfate + 3'-phosphoadenylyl sulfate = quercetin 3,3',7-trissulfate + adenosine 3',5'-bisphosphate + H(+)
- [heparan sulfate]-glucosamine 3-sulfotransferase 2. alpha-D-glucosaminyl-[heparan sulfate](n) + 3'-phosphoadenylyl sulfate = 3-sulfo-alpha-D-glucosaminyl-[heparan sulfate](n) + adenosine 3',5'-bisphosphate + H(+)
- [heparan sulfate]-glucosamine 3-sulfotransferase 3. alpha-D-glucosaminyl-[heparan sulfate](n) + 3'-phosphoadenylyl sulfate = 3-sulfo-alpha-D-glucosaminyl-[heparan sulfate](n) + adenosine 3',5'-bisphosphate + H(+)
- petromyzonol sulfotransferase. 5alpha-cholane-3alpha,7alpha,12alpha,24-tetrol + 3'-phosphoadenylyl sulfate = 3alpha,7alpha,12alpha-trihydroxy-5alpha-cholan-24-yl sulfate + adenosine 3',5'-bisphosphate + H(+)
- scymnol sulfotransferase. 5beta-scymnol + 3'-phosphoadenylyl sulfate = 5beta-scymnol sulfate + adenosine 3',5'-bisphosphate + H(+)
- N-acetylgalactosamine 4-sulfate 6-O-sulfotransferase. (1) dermatan 4'-sulfate + n 3'-phosphoadenylyl sulfate = dermatan 4',6'-bissulfate + n adenosine 3',5'-bisphosphate + n H(+). (2) chondroitin 4'-sulfate + n 3'-phosphoadenylyl sulfate = chondroitin 4',6'-bissulfate + n adenosine 3',5'-bisphosphate + n H(+)
- glycochenodeoxycholate sulfotransferase. glycochenodeoxycholate + 3'-phosphoadenylyl sulfate = glycochenodeoxycholate 7-sulfate + adenosine 3',5'-bisphosphate + H(+)
- dermatan 4-sulfotransferase. dermatan + n 3'-phosphoadenylyl sulfate = dermatan 4'-sulfate + n adenosine 3',5'-bisphosphate + n H(+)
- desulfo-A47934 sulfotransferase. desulfo-A47934 + 3'-phosphoadenylyl sulfate = A47934 + adenosine 3',5'-bisphosphate + H(+)
- trehalose 2-sulfotransferase. alpha,alpha-trehalose + 3'-phosphoadenylyl sulfate = 2-O-sulfo-alpha,alpha-trehalose + adenosine 3',5'-bisphosphate + H(+)
- aliphatic desulfoglucosinolate sulfotransferase. an aliphatic (Z)-desulfo-glucosinolate + 3'-phosphoadenylyl sulfate = a (Z)-omega-(methylsulfanyl)-N-sulfo-alkylhydroximate S-glucoside + adenosine 3',5'-bisphosphate + H(+)
- hydroxyjasmonate sulfotransferase. a 12-hydroxyjasmonate + 3'-phosphoadenylyl sulfate = a 12-sulfojasmonate + adenosine 3',5'-bisphosphate + H(+)
- omega-hydroxy-beta-dihydromenaquinone-9 sulfotransferase. omega-hydroxy-beta-dihydromenaquinone-9 + 3'-phosphoadenylyl sulfate = omega-sulfo-beta-dihydromenaquinone-9 + adenosine 3',5'-bisphosphate + H(+)
- Transferred entry: 2.8.2.20 (protein-tyrosine sulfotransferase)
- thyroxine sulfotransferase. thyroxine + 3'-phosphoadenylyl sulfate = thyroxine sulfate + adenosine 3',5'-bisphosphate + H(+)

These make up enzyme class EC 2.8.2.-: Transferases > Transferring sulfur-containing groups > Sulfotransferases.
